Vars2 (MGI:MGI:1916165)
GO-CAM causal activity model. Organism: Mus musculus.

Other statements:
- Vars2 (located in mitochondrion) [PMID 18614015]